Formation of neutrophil extracellular traps (NETs) by PADI4 and MPO via dissociation of chromatin and microbicidal activity of NETs by ELANE and MPO (Human).
Organism: Homo sapiens
Type: Gene Ontology causal activity model

Activities in causal order:
1. histone arginine deiminase activity, enabled by PADI4 [PMID 19153223, PMID 25622091]
   occurs in: nucleus (part of neutrophil) [PMID 32170015]
   part of: negative regulation of heterochromatin formation (part of neutrophil extracellular trap formation) [PMID 19153223]
   directly positively regulates (+) step 2 (MPO protein-containing complex destabilizing activity) [PMID 19153223, PMID 25622091]

2. protein-containing complex destabilizing activity, enabled by MPO [PMID 40963017]
   input: nucleosome [PMID 40963017]
   occurs in: nucleus (part of neutrophil) [PMID 25066128]
   part of: nucleosome disassembly (part of neutrophil extracellular trap formation) [PMID 40963017]
   directly positively regulates (+) step 4 (MPO peroxidase activity) [PMID 40963017]; step 3 (ELANE serine-type endopeptidase activity) [PMID 40963017]

3. serine-type endopeptidase activity, enabled by ELANE [PMID 29306874]
   occurs in: neutrophil extracellular trap (part of neutrophil) [PMID 32434865]
   part of: neutrophil-mediated killing of symbiont cell [PMID 29306874]

4. peroxidase activity, enabled by MPO [PMID 22131345]
   hydrogen peroxide + chloride => water + hypochlorous acid [PMID 22131345]
   occurs in: neutrophil extracellular trap (part of neutrophil) [PMID 22131345]
   part of: neutrophil-mediated killing of symbiont cell [PMID 22131345]

Gene products: ELANE, MPO, PADI4